Organism: Streptococcus gallolyticus UCN34
Source: RegPrecise 3
Regulator type: RNA regulatory element
Size: 11 genes in 1 operons
Method: comparative genomics reconstruction; positions are relative to the first gene's start codon

Regulated operons:
- hisC-hisZ-hisG-hisD-serB-hisB-hisH-hisA-hisF-hisI-hisE. Element: TATAAAAGTGTTGAT... at -291 (score 74.8). Genes: hisC (GALLO_1473): Histidinol-phosphate aminotransferase (EC 2.6.1.9); hisZ (GALLO_1472): ATP phosphoribosyltransferase regulatory subunit (EC 2.4.2.17); hisG (GALLO_1471): ATP phosphoribosyltransferase catalytic subunit (EC 2.4.2.17); hisD (GALLO_1470): Histidinol dehydrogenase (EC 1.1.1.23); serB (GALLO_1469): Phosphoserine phosphatase (EC 3.1.3.3); hisB (GALLO_1468): Imidazoleglycerol-phosphate dehydratase (EC 4.2.1.19); hisH (GALLO_1467): Imidazole glycerol phosphate synthase amidotransferase subunit (EC 2.4.2.-); hisA (GALLO_1466): Phosphoribosylformimino-5-aminoimidazole carboxamide ribotide isomerase (EC 5.3.1.16); hisF (GALLO_1465): Imidazole glycerol phosphate synthase cyclase subunit (EC 4.1.3.-); hisI (GALLO_1464): Phosphoribosyl-AMP cyclohydrolase (EC 3.5.4.19); hisE (GALLO_1463): Phosphoribosyl-ATP pyrophosphatase (EC 3.6.1.31).

Regulon: T-box(His) regulon
Biological process: Amino acid metabolism
Effector: His-tRNA
Regulator family: RF00230
Regulog: T-box(His) - Streptococcaceae
